# Citrusinine II
Type: natural product

Targets:
cathepsin V [CTSV] (inhibitor, inhibition; pKi 5.4; human; PMID 21277783)
TRPV3 [TRPV3] (channel blocker, inhibition, non-selective; pIC50 4.9; human; PMID 33501656)